Organism: Plasmodium yoelii yoelii

Sub-pathway: protein N(6)-(lipoyl)lysine from octanoyl-[acyl-carrier-protein]
Step 2 of 2: Lipoyl synthase, apicoplast, gene lipA, UniProt Q7RBD6, EC 2.8.1.8
  [[Fe-S] cluster scaffold protein carrying a second [4Fe-4S](2+) cluster] + N(6)-octanoyl-L-lysyl-[protein] + 2 oxidized [2Fe-2S]-[ferredoxin] + 2 S-adenosyl-L-methionine + 4 H(+) = [[Fe-S] cluster scaffold protein] + N(6)-[(R)-dihydrolipoyl]-L-lysyl-[protein] + 4 Fe(3+) + 2 hydrogen sulfide + 2 5'-deoxyadenosine + 2 L-methionine + 2 reduced [2Fe-2S]-[ferredoxin] [RHEA:16585]
  Cofactors: [4Fe-4S] cluster
  Location: Plastid, apicoplast
  Function: Catalyzes the radical-mediated insertion of two sulfur atoms into the C-6 and C-8 positions of the octanoyl moiety bound to the lipoyl domains of lipoate-dependent enzymes, thereby converting the octanoylated domains into lipoylated derivatives.
  Evidence for the pathway: by sequence model

Pathway: protein lipoylation via endogenous pathway (protein modification) in Plasmodium yoelii yoelii.
